Potential pathways of TLR7-mediated preeclampsia pathogenesis
Overexpression of TLR7 contributes to the development of preeclampsia through suppression of the PI3K-Akt signaling pathway. Xiaowei Zhang, et al. J Hypertens. 2025 Oct;43(10). PMC12404633, F5

The potential pathways of TLR7-mediated preeclampsia pathogenesis. The PI3K-Akt signaling pathway as a central regulator that significantly altered following TLR7 over-expression. Activation of the P53 signaling pathway and decreased expression of THBS2/col-IV were found to be potentially regulated by PI3K-Akt signals, further suppressing trophoblast migration and invasion. These effects contribute to the development of preeclampsia

Automatic matches of the figure's words to Homo sapiens gene names (unchecked): TLR7, THBS2, PRKDC, CDK6
Automatic matches of the figure's words to Mus musculus gene names (unchecked): Tlr7, Thbs2, Prkdc, Cdk6
